Relations of Homo sapiens ABL2 in PhosphoSitePlus, through Pathway Commons

ABL2 controls phosphorylation of CAT [PMID 12777400, 16946300, 17360941, 18083107, 21253578, 21552520]; CEBPB [PMID 19563810]; CRK [PMID 8194526, 9642287, 11314030, 11380621, 12198159, 12799422 and 21 more]; GPX1 [PMID 12893824]; HRAS [PMID 25999467, 26866052]; IRF3 [PMID 30842273]; ITGB1 [PMID 16493040, 16946300, 17016520, 17473008, 18083107, 18180459 and 31 more]; LGALS3 [PMID 20150913, 20600357, 24269589]; MAPT [PMID 9832145, 16923168, 17562708, 19542604, 20110615, 36379402]; MICAL2 [PMID 34750518]; PDGFRB [PMID 19275932, 24927040, 25884760]; PSMA7 [PMID 16678104, 16946300, 20090780, 21552520, 25620702, 25814448]; SIVA1 [PMID 11278261]; WWTR1 [PMID 31825826].
ABL2 has its phosphorylation controlled by ABL1 [PMID 15735735]; PDGFRB [PMID 15735735, 16464493, 16946300, 18083107, 18180459, 18691976 and 27 more].